Participants:
- (1'E,3'E)-5-(3,3-dimethyloxiran-2-yl)-3-methylhexa-1,3-dienyl-quinolinone B: CHEBI:193561; formula C27H31NO6, charge 0; SMILES COc1ccc([C@@]2(O)c3c(ccc(/C=C/C(C)=C/CC4OC4(C)C)c3O)NC(=O)[C@@H]2OC)cc1
- aspoquinolone A: CHEBI:177743; formula C27H31NO6, charge 0; SMILES COc1ccc([C@@]2(O)c3c(ccc(/C=C/[C@@]4(C)OC(C)(C)[C@@H]5C[C@@H]54)c3O)NC(=O)[C@@H]2OC)cc1
Reaction SMILES (left to right): COC1=CC=C([C@@]2(O)C3=C(C=CC(/C=C/C(C)=C/CC4OC4(C)C)=C3O)NC(=O)[C@@H]2OC)C=C1>>[H][C@]12C[C@@]1([H])C(C)(C)O[C@]2(C)/C=C/C1=C(\O)C2=C(\C=C/1)NC(=O)[C@H](OC)[C@@]2(O)C1=CC=C(OC)C=C1
Status: approved, chemically balanced.

Enzymes curated in Swiss-Prot (1 proteins, 1 organisms):
- Aspergillus nidulans (strain FGSC A4 / ATCC 38163 / CBS 112.46 / NRRL 194 / M139) (Emericella nidulans): asqO, Quinolone epoxide rearrangement protein asqO (P9WEP9; physiological direction left-to-right; experimental; PMID:28114276)

Literature: PMID:28114276

These participants make up RHEA:74511: (1'E,3'E)-5-(3,3-dimethyloxiran-2-yl)-3-methylhexa-1,3-dienyl-quinolinone B = aspoquinolone A
Cross-references: MetaCyc RXN-23341
